OptFlux repository model iAL1006: Valine, leucine and isoleucine biosynthesis
Organism: an organism that the file does not name
14 reactions and 17 genes.

- 3-isopropylmalate_C7H12O5 + NAD(+)_C21H27N7O14P2 <=> (2S)-2-isopropyl-3-oxosuccinate_C7H10O5 + NADH_C21H29N7O14P2 in the cytosol. 3-isopropylmalate dehydrogenase (EC 1.1.1.85), encoded by Pc16g13350 or Pc22g00840.
- (2S)-2-isopropyl-3-oxosuccinate_C7H10O5 => 4-methyl-2-oxopentanoate_C6H10O3 + CO2_CO2 in the cytosol. spontaneous conversion, no gene assigned.
- 4-methyl-2-oxopentanoate_C6H10O3 + L-glutamate_C5H9NO4 <=> L-leucine_C6H13NO2 + 2-oxoglutarate_C5H6O5 in the cytosol. branched chain amino acid aminotransferase (EC 2.6.1.42), encoded by (((Pc12g12060 or Pc22g16780) or Pc22g20630) or Pc21g10820) or Pc22g22510.
- 2-isopropylmalate_C7H12O5 <=> H2O_H2O + 2-isopropylmaleate_C7H10O4 in the cytosol. 2-isopropylmalate hydro-lyase (EC 4.2.1.33), encoded by Pc15g00510.
- 3-isopropylmalate_C7H12O5 <=> H2O_H2O + 2-isopropylmaleate_C7H10O4 in the cytosol. 3-isopropylmalate hydro-lyase (EC 4.2.1.33), encoded by Pc15g00510.
- 2-oxobutanoate_C4H6O3 + pyruvate_C3H4O3 => acetohydroxybutyrate_C6H10O4 + CO2_CO2 in the mitochondria. pyruvate:2-oxobutanoate acetaldehydetransferase (decarboxylating) (EC 2.2.1.6), encoded by ((Pc13g10120 and Pc22g18410) or Pc20g11440) or Pc22g23110.
- NADPH_C21H30N7O17P3 + acetohydroxybutyrate_C6H10O4 => NADP(+)_C21H28N7O17P3 + (R)-3-hydroxy-3-methyl-2-oxopentanoate_C6H10O4 in the mitochondria. (S)-2-aceto-2-hydroxybutanoate:NADP+ oxidoreductase (isomerizing) (EC 1.1.1.86), encoded by Pc13g15810.
- NADPH_C21H30N7O17P3 + (R)-3-hydroxy-3-methyl-2-oxopentanoate_C6H10O4 => NADP(+)_C21H28N7O17P3 + (2R,3R)-2,3-dihydroxy-3-methylpentanoate_C6H12O4 in the mitochondria. (R)-2,3-dihydroxy-3-methylpentanoate:NADP+ oxidoreductase (isomerizing) (EC 1.1.1.86), encoded by Pc13g15810.
- (2R,3R)-2,3-dihydroxy-3-methylpentanoate_C6H12O4 => H2O_H2O + 3-methyl-2-oxopentanoate_C6H10O3 in the mitochondria. (R)-2,3-dihydroxy-3-methylpentanoate:NADP+ oxidoreductase (isomerizing) (EC 4.2.1.9), encoded by (Pc22g11360 or Pc13g02430) or Pc22g22710.
- H2O_H2O + acetyl-CoA_C23H38N7O17P3S + 3-methyl-2-oxobutanoate_C5H8O3 => coenzyme A_C21H36N7O16P3S + 2-isopropylmalate_C7H12O5 in the mitochondria. acetyl-CoA:3-methyl-2-oxobutanoate C-acetyltransferase (thioester-hydrolysing, carboxymethyl-forming) (EC 2.3.3.13), encoded by Pc21g23240.
- 2-acetolactate_C5H8O4 => (R)-3-hydroxy-3-methyl-2-oxobutanoate_C5H8O4 in the mitochondria. (S)-2-acetolactate methylmutase (EC 1.1.1.86), encoded by Pc13g15810.
- (R)-3-hydroxy-3-methyl-2-oxobutanoate_C5H8O4 + NADPH_C21H30N7O17P3 => NADP(+)_C21H28N7O17P3 + (R)-2,3-dihydroxy-3-methylbutanoate_C5H10O4 in the mitochondria. (R)-2,3-dihydroxy-3-methylbutanoate:NADP+ oxidoreductase (isomerizing) (EC 1.1.1.86), encoded by Pc13g15810.
- (R)-2,3-dihydroxy-3-methylbutanoate_C5H10O4 => H2O_H2O + 3-methyl-2-oxobutanoate_C5H8O3 in the mitochondria. (R)-2,3-dihydroxy-3-methylbutanoate hydro-lyase (EC 4.2.1.9), encoded by (Pc22g11360 or Pc13g02430) or Pc22g22710.
- L-glutamate_C5H9NO4 + 3-methyl-2-oxobutanoate_C5H8O3 <=> L-valine_C5H11NO2 + 2-oxoglutarate_C5H6O5 in the mitochondria. L-valine:2-oxoglutarate aminotransferase (EC 2.6.1.42), encoded by (((Pc12g12060 or Pc22g16780) or Pc22g20630) or Pc21g10820) or Pc22g22510.

Genes: Pc16g13350, Pc22g00840, Pc15g00510, Pc12g12060, Pc22g16780, Pc22g20630, Pc21g10820, Pc22g22510, Pc13g10120, Pc22g18410, Pc20g11440, Pc22g23110, Pc22g11360, Pc13g02430, Pc22g22710, Pc21g23240, Pc13g15810